KLEINE_CRY1-MUTANT/WT_HIGH-LIGHT_NONEXPRESSION-GROWTHLIGHT_UP
Arabidopsis thaliana, PlantGSEA

Up-regulated at least 2-fold different in the cry1 mutant compared to wild type  in high light conditions (1000 µmol photons m-2 s-1) AND not differently expressed in growth light conditions (100 µmol photons m-2 s-1) (Table S5 PubmedID:17478635)

Exposure to high irradiance results in dramatic changes in nuclear gene expression in plants. However, little is known about the mechanisms by which changes in irradiance are sensed and how the information is transduced to the nucleus to initiate the genetic response. To investigate whether the photoreceptors are involved in the response to high irradiance, we analyzed expression of EARLY LIGHT-INDUCIBLE PROTEIN1 (ELIP1), ELIP2, ASCORBatE PEROXIDASE2 (APX2), and LIGHT-HARVESTING CHLOROPHYLL A/B-BINDING PROTEIN2.4 (LHCB2.4) in the phytochrome A (phyA), phyB, cryptochrome1 (cry1), and cry2 photoreceptor mutants and long hypocotyl5 (hy5) and HY5 homolog (hyh) transcription factor mutants. Following exposure to high intensity white light for 3 h (1,000 ¦Ìmol quanta m¨C2 s¨C1) expression of ELIP1/2 and APX2 was strongly induced and LHCB2.4 expression repressed in wild type. The cry1 and hy5 mutants showed specific misregulation of ELIP1/2, and we show that the induction of ELIP1/2 expression is mediated via CRY1 in a blue light intensity-dependent manner. Furthermore, using the Affymetrix Arabidopsis (Arabidopsis thaliana) 24 K Gene-Chip, we showed that 77 of the high light-responsive genes are regulated via CRY1, and 26 of those genes were also HY5 dependent. As a consequence of the misregulation of these genes, the cry1 mutant displayed a high irradiance-sensitive phenotype with significant photoinactivation of photosystem II, indicated by reduced maximal fluorescence ratio. Thus, we describe a novel function of CRY1 in mediating plant responses to high irradiances that is essential to the induction of photoprotective mechanisms. This indicates that high irradiance can be sensed in a chloroplast-independent manner by a cytosolic/nucleic component

Authors: Liming Lai and Xijin Ge
Collection: Literature

Genes (76):
AT1G06000, ERD9, AT3G44450, FLS1, GASA6, COX15, EXP3, GolS2, 4CL3, MYB111, AT4G18970, CRY3, AT5G22580, HBI1, PAP1, AT5G54300, AT5G44680, PAL1, RUP1, ELIP1, KAT5, ENP, GPX7, F3H, RAS1,
AT1G71000, AT2G21640, SPS1, EXPA8, AT4G28240, AT5G48490, AT5G50335, AT2G41040, AT1G29500, AT1G52190, AT1G66540, LPR1, WRKY18, COL2, AT4G38860, NCED4, AT1G49500, ABCI20, AT2G25530, MYB12, LNG2, AT2G34620, TT5, MYB90, AT5G02760,
AT2G23910, ENODL1, PDX2, ELIP2, SAUR68, BCAT4, AT3G24750, AT1G76570, AT5G16030, ProT3, AT2G41000, AT1G25230, AT5G17780, HY5, AT1G80440, SAUR63, AT5G62210, AT4G34220, LHCB2.3, UGT84A1, PKS2, ATSBT5.2, AT2G30830, AT4G38690, MES9,
KCS8
